A KEGG ortholog group

Reactions catalysed
- Taxifolin <=> Alphitonin (R13083)
- Dihydrokaempferol <=> Maesopsin (R13084)

Pathways
- Degradation of flavonoids (map00946)
- Metabolic pathways (map01100)

Name of this ortholog: chalcone isomerase
KEGG ortholog K26177
Symbol: chi

References
- Braune A et al. Chalcone Isomerase from Eubacterium ramulus Catalyzes the Ring Contraction of Flavanonols. J Bacteriol 198:2965-2974 (2016) PMID:27551015
